O-octanoyl-L-carnitine (Homo sapiens): relations recorded in Recon X
Pathway Commons derived these pairs by rule from the database's reactions. Any PMIDs belong to those reactions, and may not test the pair.

O-octanoyl-L-carnitine is produced from (R)-carnitine [PMID 1735445, 1988962, 2355017, 6361812, 7892212, 20413428 and 1 more]; octanoyl-CoA(4-) [PMID 1735445, 1988962, 2355017, 6361812, 7892212, 20413428 and 1 more].
O-octanoyl-L-carnitine is used to produce (R)-carnitine [PMID 1735445, 1988962, 2355017, 6361812, 7892212, 20413428 and 1 more]; octanoyl-CoA(4-) [PMID 1735445, 1988962, 2355017, 6361812, 7892212, 20413428 and 1 more].
O-octanoyl-L-carnitine reacts with coenzyme A(4-) [PMID 1735445, 1988962, 2355017, 6361812, 7892212, 20413428 and 1 more].